Reaction: dTDP 1-ester with (6R)-5,6-dihydro-4-hydroxy-6-methyl-5-oxo-2H-pyran <-> dTDP 1-ester with (6S)-5,6-dihydro-4-hydroxy-6-methyl-5-oxo-2H-pyran (SABIO-RK)